Organism: Homo sapiens

Regulation collected from pathway and interaction resources:
CREB1 (Cyclic AMP-responsive element-binding protein 1) induces transcription of [this gene product] [ExTRI, NTNU.Curated; PMID 22988241]

Intercellular roles and location: adhesion, cell surface, ecm, intracellular, plasma membrane, plasma membrane peripheral, plasma membrane transmembrane, secreted, transmembrane

Target: LY6K
Identifier: Q17RY6
Protein name: Lymphocyte antigen 6K